dCTP diphosphatase
KEGG ortholog K16904
Symbol: DCTPP1
EC: 3.6.1.12

[Reactions catalysed]
  dCDP + H2O <=> dCMP + Orthophosphate (R01667)
  dCTP + H2O <=> dCMP + Diphosphate (R01668)

[Pathways]
  Pyrimidine metabolism (map00240)
  Metabolic pathways (map01100)
  Nucleotide metabolism (map01232)

[Functional classification]
  Enzymes > 3. Hydrolases > 3.6  Acting on acid anhydrides > 3.6.1  In phosphorus-containing anhydrides > 3.6.1.12  dCTP diphosphatase

[Genes in model organisms]
  Homo sapiens (human): DCTPP1
  Mus musculus (house mouse): Dctpp1
  Arabidopsis thaliana (thale cress): AT3G25400
  Rattus norvegicus (rat): Dctpp1
  Danio rerio (zebrafish): dctpp1
  Oryza sativa japonica (Japanese rice): 4329363, 4335533, 4336398

[Cross-references]
  GO: 0047840

[References]
  Nonaka M et al. Mouse RS21-C6 is a mammalian 2'-deoxycytidine 5'-triphosphate pyrophosphohydrolase that prefers 5-iodocytosine. FEBS J 276:1654-66 (2009) doi:10.1111/j.1742-4658.2009.06898.x
